microRNA: hsa-miR-302c-5p
Species: Homo sapiens
Database: miRTarBase
Content: experimentally tested microRNA to target interactions; genes are those of the organism named

Repressed targets with strong evidence (1):
- MAP4K4 (mitogen-activated protein kinase kinase kinase kinase 4): Immunofluorescence, Luciferase reporter assay, qRT-PCR, Western blot; PMID 26602079

Weak evidence from HITS-CLIP, PMID 19536157 (11):
TMEM218, HSPA4, FAM13A, SIGLEC14, TXNDC17, ATP9A, XRCC2, CCDC71L, SLC16A1, ASB11, PEX11A

Weak evidence from HITS-CLIP, PMID 21572407 (1):
PPP1R3D

Weak evidence from HITS-CLIP, PMID 23313552 (5):
- CNEP1R1 (CTD nuclear envelope phosphatase 1 regulatory subunit 1)
- IER3IP1 (immediate early response 3 interacting protein 1)
- KMT2A (lysine methyltransferase 2A)
- RDH13 (retinol dehydrogenase 13)
- WASL (WASP like actin nucleation promoting factor)

Weak evidence from HITS-CLIP, PMID 23824327 (32):
ARIH1 CEP97 CHCHD7 CRLS1 DIP2C ETF1 FANCC GABRB1 GAPVD1 GDPGP1 GGCX HIC2 HOXD12 LHX1 MYLIP NRIP3 PLCL1 POFUT4 PRKAA2 SIX3 SMPD1 SNX24 TMEM79 TNPO2 TRIM44
ULK2 USP27X ZBTB38 ZNF175 ZNF550 ZNF638 ZPR1

Weak evidence from HITS-CLIP, PMID 24906430 (1):
SATB1

Weak evidence from HITS-CLIP, PMID 27418678 (4):
- VCAN (versican)
- CADM1 (cell adhesion molecule 1)
- DFFA (DNA fragmentation factor subunit alpha)
- ZYG11B (zyg-11 family member B, cell cycle regulator)

Weak evidence from PAR-CLIP, PMID 20371350 (18):
- DHRS13 (dehydrogenase/reductase 13)
- NRARP (NOTCH regulated ankyrin repeat protein)
- EIF4A2 (eukaryotic translation initiation factor 4A2)
- FLVCR1 (FLVCR choline and heme transporter 1)
- MOCS2 (molybdenum cofactor synthesis 2)
- GPATCH8 (G-patch domain containing 8)
- LCLAT1 (lysocardiolipin acyltransferase 1)
- MATR3 (matrin 3)
- ACVR2A (activin A receptor type 2A)
- CBY1 (chibby 1, beta catenin antagonist)
- UBE2V2 (ubiquitin conjugating enzyme E2 V2)
- TFAP2A (transcription factor AP-2 alpha)
- MLLT10 (MLLT10 histone lysine methyltransferase DOT1L cofactor)
- RACGAP1 (Rac GTPase activating protein 1)
- RCC2 (regulator of chromosome condensation 2)
- ZNF780A (zinc finger protein 780A)
- PHF13 (PHD finger protein 13)
- HNRNPDL (heterogeneous nuclear ribonucleoprotein D like)

Weak evidence from PAR-CLIP, PMID 21572407 (19):
- GGA3 (golgi associated, gamma adaptin ear containing, ARF binding protein 3)
- UBE2H (ubiquitin conjugating enzyme E2 H)
- FOXC1 (forkhead box C1)
- NUP50 (nucleoporin 50)
- GFPT1 (glutamine--fructose-6-phosphate transaminase 1)
- RAB10 (RAB10, member RAS oncogene family)
- NUCKS1 (nuclear casein kinase and cyclin dependent kinase substrate 1)
- SH3GLB1 (SH3 domain containing GRB2 like, endophilin B1)
- MED10 (mediator complex subunit 10)
- ASF1A (anti-silencing function 1A histone chaperone)
- PDCD10 (programmed cell death 10)
- ZNF367 (zinc finger protein 367)
- TRIM59 (tripartite motif containing 59)
- CBX4 (chromobox 4)
- SLC25A46 (solute carrier family 25 member 46)
- LIN7C (lin-7 cell polarity scaffold C)
- MRFAP1 (Morf4 family associated protein 1)
- INTS2 (integrator complex subunit 2)
- CREBBP (CREB binding lysine acetyltransferase)

Weak evidence from PAR-CLIP, PMID 22012620 (17):
- AGO2 (argonaute RISC catalytic component 2)
- AREL1 (apoptosis resistant E3 ubiquitin protein ligase 1)
- ATXN7L1 (ataxin 7 like 1)
- CASP16P (caspase 16, pseudogene)
- CDK6 (cyclin dependent kinase 6)
- DDX6 (DEAD-box helicase 6)
- FKBP9 (FKBP prolyl isomerase 9)
- GMDS (GDP-mannose 4,6-dehydratase)
- MRPL36 (mitochondrial ribosomal protein L36)
- NOM1 (nucleolar protein with MIF4G domain 1)
- PSPC1 (paraspeckle component 1)
- PTPN14 (protein tyrosine phosphatase non-receptor type 14)
- RBM48 (RNA binding motif protein 48)
- SAR1B (secretion associated Ras related GTPase 1B)
- TAF1D (TATA-box binding protein associated factor, RNA polymerase I subunit D)
- TNRC6A (trinucleotide repeat containing adaptor 6A)
- WASF3 (WASP family member 3)

Weak evidence from PAR-CLIP, PMID 22100165 (2):
EML6, NDST4

Weak evidence from PAR-CLIP, PMID 22291592 (1):
- MAF (MAF bZIP transcription factor)

Weak evidence from PAR-CLIP, PMID 23446348 (13):
PHKA1 GPCPD1 MORF4L1 SRSF4 SHC4 PNISR ARID1B PSMA2 CALM2 MAP3K21 RAN KMO MTHFD2

Weak evidence from PAR-CLIP, PMID 23592263 (11):
MYCBP, EML4, BACE2, YRDC, FKBP5, NDUFB5, ITCH, NAA50, EIF5AL1, PRR14L, FNDC3A

Weak evidence from PAR-CLIP, PMID 24398324 (5):
PLCG1 SECISBP2L EPHA2 RNF6 CCNL1

Weak evidence from PAR-CLIP, PMID 26701625 (1):
EREG

Weak evidence from PAR-CLIP, PMID 27292025 (2):
FAM227A, MYO18A
